Hapln1 (MGI:MGI:1337006)
Organism: Mus musculus
Type: Gene Ontology causal activity model

Other statements:
- Hapln1 (located in extracellular matrix) [PMID 14620382]